Reaction: R group 2 Coenzyme A = Rtotalcoa c
Not balanced or not checked.
Compounds:
- R group 2 Coenzyme A (MNXM162348; biggM:R2coa_cho)
- Rtotalcoa c (MNXM4801; biggM:Rtotalcoa), C22H31N7O17P3S*, charge -4, SMILES [*]C(=O)SCCNC(=O)CCNC(=O)[C@H](O)C(C)(C)COP(=O)([O-])OP(=O)([O-])OC[C@H]1O[C@@H](N2C=NC3=C2N=CN=C3N)[C@H](O)[C@@H]1OP(=O)([O-])[O-]

The same reaction in each source database:
- BiGG: Rtotalcoa c = R group 2 Coenzyme A

Names: R total flux

Source identifiers: BiGG RTOT2_cho
MetaNetX MNXR138803
